# O-antigen biosynthesis protein
KEGG ortholog K20444
Symbol: rfbC
EC: 2.4.1.-
